MetaCyc pathway: choline degradation II

2 reactions in ModelSEED biochemistry, ordered through shared intermediates.

1. rxn00752 | Choline:oxygen 1-oxidoreductase | O2 + Choline => H2O2 + Betaine aldehyde | EC 1.1.3.17
2. rxn11743 | betaine aldehyde:oxygen oxidoreductase | H2O + O2 + Betaine aldehyde => H2O2 + H+ + BET | EC 1.1.3.17

Classes: Choline Degradation; Amine and Polyamine Degradation; Degradation/Utilization/Assimilation

Contained in: choline degradation IV